EC 6.1.1.6: lysine-tRNA ligase (BRENDA) (part 4 of 6)
Reaction: ATP + L-lysine + tRNALys = AMP + diphosphate + L-lysyl-tRNALys

Chou, T.F.; Wagner, C.R. Lysyl-tRNA synthetase-generated lysyl-adenylate is a substrate for histidine triad nucleotide binding proteins (2007), J. Biol. Chem., 282, 4719-4727.
Organisms: Escherichia coli, Homo sapiens
Substrates and products: ATP + L-lysine + tRNALys <=> AMP + L-lysyl-tRNALys + diphosphate [Escherichia coli, Homo sapiens]
Cofactors: ATP [Escherichia coli, Homo sapiens]
Metals and ions: Mg2+ (required) [Homo sapiens]; Mg2+ (1.5 mM, required) [Escherichia coli]
Activators (+): Diphosphatase [Escherichia coli]
Inhibitors (-): Zn2+ [Escherichia coli]
IC50: 0.015 mM for Zn2+ [Escherichia coli]
Purification: Ni2+-agarose column chromatography [Escherichia coli, Homo sapiens]
Names used: LysRS [Homo sapiens]; LysU [Escherichia coli]; Lysyl-tRNA synthetase [Escherichia coli, Homo sapiens]

Kaminska, M.; Shalak, V.; Francin, M.; Mirande, M. Viral hijacking of mitochondrial lysyl-tRNA synthetase (2007), J. Virol., 81, 68-73.
Organisms: Homo sapiens
Cofactors: ATP
Localisation: cytoplasm; mitochondrion
Source tissue: HeLa cell; U-937 cell
Molecular weight: 69700 Da (SDS-PAGE)
Names used: cyto-LysRS; Lysyl-tRNA synthetase; mito-LysRS

Yannay-Cohen, N.; Razin, E. Translation and transcription: the dual functionality of LysRS in mast cells (2006), Mol. Cell, 22, 127-132.
Organisms: Homo sapiens
Substrates and products: ATP + ATP -> diadenosine 5',5''-P1,P4-tetraphosphate + diphosphate; ATP + L-lysine + tRNALys -> AMP + L-lysyl-tRNALys + diphosphate
Cofactors: ATP
Source tissue: mast cell
Names used: LysRS; Lysyl-tRNA synthetase

Mahapatra, A.; Srinivasan, G.; Richter, K.B.; Meyer, A.; Lienard, T.; Zhang, J.K.; Zhao, G.; Kang, P.T.; Chan, M.; Gottschalk, G.; Metcalf, W.W.; Krzycki, J.A. Class I and class II lysyl-tRNA synthetase mutants and the genetic encoding of pyrrolysine in Methanosarcina spp. (2007), Mol. Microbiol., 64, 1306-1318.
Organisms: Methanosarcina acetivorans, Methanosarcina barkeri, Methanosarcina barkeri MS / DSM 800
Protein: lysS (Q9C4B9) [Methanosarcina barkeri, Methanosarcina barkeri MS / DSM 800]
Substrates and products: ATP + L-lysine + tRNALysCUU -> AMP + L-lysyl-tRNALysCUU + diphosphate [Methanosarcina acetivorans, Methanosarcina barkeri, Methanosarcina barkeri MS / DSM 800]; ATP + L-lysine + tRNALysUUU -> AMP + L-lysyl-tRNALysUUU + diphosphate [Methanosarcina acetivorans, Methanosarcina barkeri, Methanosarcina barkeri MS / DSM 800]
Cofactors: ATP [Methanosarcina acetivorans, Methanosarcina barkeri]
Cloning: expressed in Escherichia coli BL21(DE3) cells [Methanosarcina acetivorans, Methanosarcina barkeri]
Purification: nickel-affinity column chromatography [Methanosarcina acetivorans, Methanosarcina barkeri]
Names used: class I lysyl-tRNA synthetase [Methanosarcina acetivorans, Methanosarcina barkeri]; class II lysyl-tRNA synthetase [Methanosarcina acetivorans, Methanosarcina barkeri]; LysRS1 [Methanosarcina acetivorans, Methanosarcina barkeri]; LysRS2 [Methanosarcina acetivorans, Methanosarcina barkeri]

Fukunaga, J.; Ohno, S.; Nishikawa, K.; Yokogawa, T. A base pair at the bottom of the anticodon stem is reciprocally preferred for discrimination of cognate tRNAs by Escherichia coli lysyl- and glutaminyl-tRNA synthetases (2006), Nucleic Acids Res., 34, 3181-3188.
Organisms: Escherichia coli
Substrates and products: ATP + L-lysine + tRNALys -> AMP + L-lysyl-tRNALys + diphosphate
Cofactors: ATP
Names used: LysRS; Lysyl-tRNA synthetase

Wu, X.R.; Kenzior, A.; Willmot, D.; Scanlon, S.; Chen, Z.; Topin, A.; He, S.H.; Acevedo, A.; Folk, W.R. Altered expression of plant lysyl tRNA synthetase promotes tRNA misacylation and translational recoding of lysine (2007), Plant J., 50, 627-636.
Organisms: Arabidopsis thaliana
Substrates and products: ATP + L-lysine + tRNALysCUU -> AMP + L-lysyl-tRNALysCUU + diphosphate
Cofactors: ATP
KM: 0.0027 mM for tRNALysCUU
Cloning: expressed in Escherichia coli and in Zea mays
Names used: KRS-1; Lysyl-tRNA synthetase

Guzzo, C.M.; Yang, D.C. Lysyl-tRNA synthetase interacts with EF1alpha, aspartyl-tRNA synthetase and p38 in vitro (2008), Biochem. Biophys. Res. Commun., 365, 718-723.
Organisms: Homo sapiens
Protein: KARS1 (Q15046)
Activators (+): aspartyl-tRNA synthetase (EC 6.1.1.12, AspRS, from the multi-synthetase complex. HKRS and hKRSDELTA60 are differentially stimulated by); the non-synthetase protein from the multi-synthetase complex p38 alone does not affect hKRS lysylation but inhibited the AspRS-mediated stimulation of hKRS; translation elongation factor 1alpha (EF1alpha, hKRSDELTA60 binds to EF1alpha and is stimulated by EF1alpha in vitro)
Variants: hKRSDELTA1-24 (deletion mutation. Construct shows significant stimulation of lysylation by EF1alpha and binding to EF1alpha); hKRSDELTA24-42 (deletion mutation. Construct shows significant stimulation of lysylation by EF1alpha and binding to EF1alpha); hKRSDELTA60 (removal of the amino-terminal extension)
Names used: hKRS; Lysyl-tRNA synthetase (interacts with EF1alpha, aspartyl-tRNA synthetase (EC 6.1.1.12) and p38 in vitro)

Saruwatari, Y.; Wada, T.; Takita, T.; Inouye, K. Substrate-induced conformational changes of the truncated catalytic domain of Geobacillus stearothermophilus lysyl-tRNA synthetase as examined by fluorescence (2008), Biochim. Biophys. Acta, 1784, 1633-1640.
Organisms: Geobacillus stearothermophilus
Protein: lysS (Q9RHV9)
Natural substrates and products: ATP + L-lysine + tRNALys -> AMP + diphosphate + L-lysyl-tRNALys
Variants: CAT W314F (mutant of the truncated C-terminal catalytic domain CAT); CAT W332F (mutant of the truncated C-terminal catalytic domain CAT); GsLysRS W314F (mutant of Geobacillus stearothermophilus lysyl-tRNA synthetase); GsLysRS W332F (mutant of Geobacillus stearothermophilus lysyl-tRNA synthetase); truncated N-terminal tRNA anticodon-binding domain (TAB)
Subunits: dimer (CAT mutants and wild-type CAT)
Molecular weight: 82000 Da (wild-type CAT and CAT mutants, SDS-PAGE)
Cloning: expressed in Escherichia coli BL21(DE3) cells
Purification: CAT mutants are purified to homogeneity
Names used: GsLysRS; Lysyl-tRNA synthetase

Kawamata, H.; Magrane, J.; Kunst, C.; King, M.P.; Manfredi, G. Lysyl-tRNA synthetase is a target for mutant SOD1 toxicity in mitochondria (2008), J. Biol. Chem., 283, 28321-28328.
Organisms: Homo sapiens
Protein: KARS1 (Q15046)
Localisation: cytosol; mitochondrion
Subunits: dimer
Molecular weight: 64000 Da (predominantly as the 64 kDa processed form in the mitochondrial fraction, Western blot); 69000 Da (unprocessed form (i.e. still containing the N-terminal mitochondrial targeting signal) in the cytosolic fraction, Western blot); 150000 Da (mitoKARS, Western blot)
Cloning: expressed in COS-7 cells, expressed in hSOD1 transgenic mice
Names used: cytoKARS; KARS; Lysyl-tRNA synthetase; mitoKARS

Farrera-Sinfreu, J.; Espanol, Y.; Geslain, R.; Guitart, T.; Albericio, F.; Ribas de Pouplana, L.; Royo, M. Solid-phase combinatorial synthesis of a lysyl-tRNA synthetase (LysRS) inhibitory library (2008), J. Comb. Chem., 10, 391-400.
Organisms: Trypanosoma brucei
Protein: Tb08.29O9.340;Tb927.8.1600 (Q580G3)
Substrates and products: ATP + L-lysine + tRNALys -> AMP + diphosphate + L-lysyl-tRNALys
Inhibitors (-): (3R,5S)-1-[(6-amino-9H-purin-9-yl)acetyl]-5-carbamoylpyrrolidin-3-yl L-lysylsulfamate (strong inhibitory effect); (4R)-1-[(3-chloro-4-hydroxyphenyl)acetyl]-4-[(L-lysylsulfamoyl)oxy]-L-prolinamide (strong inhibitory effect); (4S)-1-(3-bromo-4-hydroxybenzyl)-4-[hydroxy(L-lysyl)amino]-L-prolinamide (strong inhibitory effect); the solid-phase combinatorial synthesis of a new library with potential inhibitory activity against the cytoplasmic lysyl-tRNA synthetase (LysRS) isoform of Trypanosoma brucei is described. Among the 65 compounds tested, there are 15 that have a mild inhibitory effect at 100 microM, and 3 have a strong effect
Ki: 0.00995 mM for (4S)-1-(3-bromo-4-hydroxybenzyl)-4-[hydroxy(L-lysyl)amino]-L-prolinamide; 0.02761 mM for (3R,5S)-1-[(6-amino-9H-purin-9-yl)acetyl]-5-carbamoylpyrrolidin-3-yl L-lysylsulfamate; 0.03442 mM for (4R)-1-[(3-chloro-4-hydroxyphenyl)acetyl]-4-[(L-lysylsulfamoyl)oxy]-L-prolinamide
Localisation: cytoplasm
Cloning: expressed in Novablue Escherichia coli cells
Purification: nickel affinity column. All the products are purified in a Waters semipreparative HPLC system
Names used: LysRS; Lysyl-tRNA synthetase

Meerschaert, K.; Remue, E.; De Ganck, A.; Staes, A.; Boucherie, C.; Gevaert, K.; Vandekerckhove, J.; Kleiman, L.; Gettemans, J. The Tandem PDZ Protein Syntenin Interacts with the Aminoacyl tRNA Synthetase Complex in a Lysyl-tRNA Synthetase-Dependent Manner (2008), J. Proteome Res., 7, 4962-4973.
Organisms: Homo sapiens
Protein: KARS1 (Q15046)
Activators (+): syntenin-1 (tandem PDZ protein, regulates KRS activity, adaptor modulating the activity of KRS. A point mutation in the PDZ2 domain of syntenin-1 abrogates interaction with KRS)
Source tissue: HEK-293T cell; MCF-7 cell; placenta
Cloning: expressed in TOP10 cells
Purification: on Probond Ni2+-Sepharose beads
Names used: KRS; Lysyl-tRNA synthetase (contains a PDZ binding motif at its C-terminus)

Wei, M.; Yang, Y.; Niu, M.; Desfosse, L.; Kennedy, R.; Musier-Forsyth, K.; Kleiman, L. Inability of HIV-1 produced in murine cells to selectively incorporate primer tRNALys3 (2008), J. Virol., 82, 12049-12059.
Organisms: Homo sapiens, Mus musculus
Protein: KARS1 (Q15046) [Homo sapiens]; Kars1 (Q99MN1) [Mus musculus]
Source tissue: A-9 cell [Mus musculus]
Cloning: expression of His-tagged LysRS in Escherichia coli [Homo sapiens, Mus musculus]
Purification: Ni+-affinity column [Homo sapiens, Mus musculus]
Names used: LysRS [Homo sapiens, Mus musculus]; Lysyl-tRNA synthetase [Homo sapiens, Mus musculus]

Guo, M.; Ignatov, M.; Musier-Forsyth, K.; Schimmel, P.; Yang, X.L. Crystal structure of tetrameric form of human lysyl-tRNA synthetase: Implications for multisynthetase complex formation (2008), Proc. Natl. Acad. Sci. USA, 105, 2331-2336.
Organisms: Homo sapiens
Protein: KARS1 (Q15046) (sequence alignment of class II LysRS from Homo sapiens, Drosophila melanogaster, Saccharomyces cerevisiae, and Escherichia coli shown)
Substrates and products: ATP + L-lysine + tRNALys -> AMP + diphosphate + L-lysyl-tRNALys
Variants: DELTAS70-T584 (truncation at S70-T584 and full length LysRS (M1-V597) expressed, purified, and attempted for crystallization)
Subunits: heterotetramer (it is not understood, how the two dimeric proteins combine to make a presumptive alpha2beta2 heterotetramer); homodimer; homotetramer (alpha2:alpha2 tetramer. This tetramer is probably functional for aminoacylation, because docking of tRNA molecules to the tetrameric LysRS seems not to cause steric clash)
Molecular weight: 120000 Da (LysRSalpha2, Superdex-200 gel-filtration, results show clearly a dynamic dimer-tetramer oligomerization for LysRS); 240000 Da (LysRSalpha4, Superdex-200 gel-filtration, results show clearly a dynamic dimer-tetramer oligomerization for LysRS); 270000 Da (calculated mass, alpha2:alpha2 tetramer. This tetramer is probably functional for aminoacylation, because docking of tRNA molecules to the tetrameric LysRS seems not to cause steric clash)
Crystal structure: micrositting drop-vapor diffusion method, both DELTAS70-T584 and full length LysRS
Cloning: expressed in the bacterial strain BL21 (DE3) CodonPlus using the vectors pET20b, both DELTAS70-T584 and full length LysRS
Purification: purified to homogeneity by Ni-NTA affinity column and a Q highperformance column, both DELTAS70-T584 and full length LysRS
Names used: LysRS (class II); Lysyl-tRNA synthetase (is bound to the multisynthetase complex)

Saadatmand, J.; Guo, F.; Cen, S.; Niu, M.; Kleiman, L. Interactions of reverse transcriptase sequences in Pol with Gag and LysRS in the HIV-1 tRNALys3 packaging/annealing complex (2008), Virology, 380, 109-117.
Organisms: Homo sapiens
Source tissue: HEK-293T cell
Names used: LysRS; Lysyl-tRNA synthetase

Sakurama, H.; Takita, T.; Mikami, B.; Itoh, T.; Yasukawa, K.; Inouye, K. Two crystal structures of lysyl-tRNA synthetase from Bacillus stearothermophilus in complex with lysyladenylate-like compounds: insights into the irreversible formation of the enzyme-bound adenylate of L-lysine hydroxamate (2009), J. Biochem., 145, 555-563.
Organisms: Geobacillus stearothermophilus
Protein: lysS (Q9RHV9)
Reaction and mechanism: ATP + L-lysine + tRNALys = AMP + diphosphate + L-lysyl-tRNALys (residue Glu411 plays a key role in the arrangement of diphosphate for the nucleophilic attack)
Crystal structure: crystal structures of two complexes of LysRS with the adenylate of L-lysine hydroxamate and with 5'-O-[N-(L-Lysyl)sulphamoyl] adenosine. The comparisons of the two structures and the SerRS structure reveals the specific side-chain shift of Glu411 of LysRS in the complex with the adenylate of L-lysine hydroxamate. Glu411 plays a key role in the arrangement of diphosphate for the nucleophilic attack

Kamenski, P.; Smirnova, E.; Kolesnikova, O.; Krasheninnikov, I.A.; Martin, R.P.; Entelis, N.; Tarassov, I. tRNA mitochondrial import in yeast: Mapping of the import determinants in the carrier protein, the precursor of mitochondrial lysyl-tRNA synthetase (2010), Mitochondrion, 10, 284-293.
Organisms: Saccharomyces cerevisiae
Localisation: mitochondrion (cytosolic tRNAsLys tRK1 is partially targeted into mitochondria. Binding of tRK1 to the precursor of mitochondrial lysyl-tRNA synthetase preMsk1p, IIb class aminoacyl-tRNA synthetase, is a prerequisite of import. The hinge region of preMsk1p is essential to provide the import. The N-terminal domain of preMsk1p with the adjacent hinge region not only interacts with aminoacylated tRK1, but is also able to direct tRK1 import even in absence of the C-terminal domain. Enolase 2 participates as a putative RNA chaperone, suggesting that it may induce the import-active conformation in the tRNA)
Names used: tRK1

Yannay-Cohen, N.; Carmi-Levy, I.; Kay, G.; Yang, C.M.; Han, J.M.; Kemeny, D.M.; Kim, S.; Nechushtan, H.; Razin, E. LysRS serves as a key signaling molecule in the immune response by regulating gene expression (2009), Mol. Cell, 34, 603-611.
Organisms: Homo sapiens
Function: physiological function (silencing of LysRS leads to reduced Ap4P production in immunologically activated cells, which results in a lower level of MITF inducible genes. Specific LysRS Ser207 phosphorylation regulates Ap4P production in immunologically stimulated mast cells)
Localisation: nucleus (in response to immunological challenge of mast cells, LysRS is phosphorylated on residue Ser207 in a MAPK-dependent manner, released from the multisynthetase complex, and translocated into the nucleus)
Post-translational modification: phosphoprotein (in response to immunological challenge of mast cells, LysRS is phosphorylated on residue Ser207 in a MAPK-dependent manner, released from the multisynthetase complex, and translocated into the nucleus)
Cloning: transfection of RBL-2H3 cell

Foy, N.; Jester, B.; Conant, G.C.; Devine, K.M. The T box regulatory element controlling expression of the class I lysyl-tRNA synthetase of Bacillus cereus strain 14579 is functional and can be partially induced by reduced charging of asparaginyl-tRNAAsn (2010), BMC Microbiol., 10, 196.
Organisms: Bacillus cereus, Bacillus cereus 14579
Protein: gene lysK encoding the LysRS1 isozyme [Bacillus cereus, Bacillus cereus 14579]
Function: evolution (all sequenced strains of Bacillus cereus, except strain AH820, encode both a class I and a class II LysRSs) [Bacillus cereus]; physiological function (the T box element controlling lysK, encoding LysRS1, expression in strain 14579 is functional, but unusually responds to depletion of charged tRNALys and tRNAAsn, making LysRS1 expression responsive to a wider range of nutritional stresses, transcriptional regulation, overview) [Bacillus cereus]
Expression: the T box element associated with LysRS1 can be partially induced by asparagine starvation [Bacillus cereus]
Cloning: a Bacillus subtilis strain NF54 expresses the Bacillus cereus class I LysK under the control of its natural promoter and T box regulatory element in single copy at the amyE locus and the endogenous lysS gene is partially deleted, the transfomred strain is viable [Bacillus cereus]
Names used: class I LysRS [Bacillus cereus]; class I lysyl-tRNA synthetase [Bacillus cereus]; LysRS [Bacillus cereus]; LysRS1 [Bacillus cereus]; Lysyl-tRNA synthetase [Bacillus cereus]; lysyl-tRNA synthetase is unique within the aminoacyl-tRNA synthetase family in that both class I LysRS1 and class II LysRS2 enzymes exist [Bacillus cereus]

Kepp, O.; Gdoura, A.; Martins, I.; Panaretakis, T.; Schlemmer, F.; Tesniere, A.; Fimia, G.M.; Ciccosanti, F.; Burgevin, A.; Piacentini, M.; Eggleton, P.; Young, P.J.; Zitvogel, L.; van Endert, P.; Kroemer, G. Lysyl tRNA synthetase is required for the translocation of calreticulin to the cell surface in immunogenic death (2010), Cell Cycle, 9, 3072-3077.
Organisms: Mus musculus
Function: malfunction (depletion of KARS with small interfering RNAs suppresses calreticulin exposure on the cell surface induced by anthracyclines or UVC light); recombinant KARS protein is unable to influence the binding of recombinant CRT to the cell surface. Moreover, recombinant KARS protein is unable to stimulate macrophages in vitro; physiological function (KARS mediates translocation of calreticulin from endoplasmic reticulum to the plasma membrane at the cell surface)
Expression: down-regulated (enzyme depletion by KARS specific siRNA)
Localisation: cell surface (the enzyme is exposed on the surface of stressed cells, on which it co-localized with calreticulin in lipid rafts); endoplasmic reticulum; extracellular (KARS also occurs in the supernatant of stressed cells); anthracyclin-induced translocation of KARS from the endoplasmic reticulum to the cell surface; plasma membrane (the enzyme is exposed on the surface of stressed cells, on which it co-localized with calreticulin in lipid rafts)
Source tissue: CT-26 cell
Names used: KARS; lysyl tRNA synthetase

Fang, P.; Zhang, H.M.; Shapiro, R.; Marshall, A.G.; Schimmel, P.; Yang, X.L.; Guo, M. Structural context for mobilization of a human tRNA synthetase from its cytoplasmic complex (2011), Proc. Natl. Acad. Sci. USA, 108, 8239-8244.
Organisms: Homo sapiens
Function: human lysyl-tRNA synthetase is bound to the multi-tRNA synthetase complex, mediated by the p38 scaffold protein, the complex maintains and regulates the aminoacylation and nuclear functions of LysRS. p38 mobilizes LysRS for redirection to the nucleus to interact with the microphthalmia associated transcription factor. Each of the N-terminal 48 residues of p38 binds one LysRS dimer and, in so doing, brings two copies of the LysRS dimer into the multi-tRNA synthetase complex. Structural organization of the LysRS-p38 complex, overview
Localisation: nucleus
Variants: in vitro construction of the LysRS-p38 complex, overview
Subunits: in the complex with p38, LysRs shows an alpha2beta1:beta1alpha2 organization, in which a dimeric p38 scaffold holds two LysRS alpha2 dimers in a parallel configuration, overview. The structure is designed to control both retention and mobilization of LysRS from the multi-tRNA synthetase complex; tetramer (structure of the LysRS tetramer in solution, overview)
Crystal structure: (alpha2)2 LysRS tetramer
Names used: LysRS; Lysyl-tRNA synthetase

Khan, S.; Garg, A.; Camacho, N.; Van Rooyen, J.; Kumar Pole, A.; Belrhali, H.; Ribas de Pouplana, L.; Sharma, V.; Sharma, A. Structural analysis of malaria-parasite lysyl-tRNA synthetase provides a platform for drug development (2013), Acta Crystallogr. Sect. D, 69, 785-795.
Organisms: Plasmodium falciparum
Protein: Q8IDJ8
Natural substrates and products: ATP + L-lysine + tRNALys -> AMP + diphosphate + L-lysyl-tRNALys
Substrates and products: the enzyme is also capable of synthesizing the signalling molecule diadenosine tetraphosphate using ATP as a substrate in the presence of L-Lys and Zn2+
Cofactors: ATP
Localisation: cytoplasm
Subunits: homodimer (2 * 65000, SDS-PAGE)
Molecular weight: 65000 Da (2 * 65000, SDS-PAGE)
Crystal structure: hanging drop vapor diffusion method, using 0.1 M Bis-Tris pH 6.5, 2% (v/v) tascimate pH 6.0, 20% (w/v) PEG 3350
Cloning: expressed in Escherichia coli
Purification: amylose bead chromatography and S200 gel filtration
Names used: KRS-1; LysRS; Lysyl-tRNA synthetase

Hoepfner, D.; McNamara, C.W.; Lim, C.S.; Studer, C.; Riedl, R.; Aust, T.; McCormack, S.L.; Plouffe, D.M.; Meister, S.; Schuierer, S.; Plikat, U.; Hartmann, N.; Staedtler, F.; Cotesta, S.; Schmitt, E.K.; Petersen, F.; Supek, F.; Glynne, R.J.; Tallarico, J.A.; Porter, J.A.; Fishman, M.C.; Bodenreider, C.; Di, D.i.a. Selective and specific inhibition of the Plasmodium falciparum lysyl-tRNA synthetase by the fungal secondary metabolite cladosporin (2012), Cell Host Microbe, 11, 654-663.
Organisms: Plasmodium falciparum, Plasmodium falciparum Camp R, Plasmodium falciparum D1, Plasmodium falciparum D6, Plasmodium falciparum FCB, Plasmodium falciparum FCR3, Plasmodium falciparum NF54
Natural substrates and products: ATP + L-lysine + tRNALys -> AMP + diphosphate + L-lysyl-tRNALys [Plasmodium falciparum, Plasmodium falciparum FCB, Plasmodium falciparum NF54, Plasmodium falciparum Camp R, Plasmodium falciparum FCR3, Plasmodium falciparum D1, Plasmodium falciparum D6]
Cofactors: ATP [Plasmodium falciparum]
Inhibitors (-): cladosporin (30% inhibition at 0.11 mM) [Plasmodium falciparum]
IC50: 0.0000454 mM for cladosporin (in 40 mM HEPES (pH 7.5), at 22°C) [Plasmodium falciparum]; 0.0000574 mM for cladosporin (in 40 mM HEPES (pH 7.5), at 22°C) [Plasmodium falciparum]; 0.0000667 mM for cladosporin (in 40 mM HEPES (pH 7.5), at 22°C) [Plasmodium falciparum]; 0.0000721 mM for cladosporin (in 40 mM HEPES (pH 7.5), at 22°C) [Plasmodium falciparum]; 0.0000779 mM for cladosporin (in 40 mM HEPES (pH 7.5), at 22°C) [Plasmodium falciparum]; 0.0000801 mM for cladosporin (in 40 mM HEPES (pH 7.5), at 22°C) [Plasmodium falciparum]; 0.0000879 mM for cladosporin (in 40 mM HEPES (pH 7.5), at 22°C) [Plasmodium falciparum]; 0.0000896 mM for cladosporin (in 40 mM HEPES (pH 7.5), at 22°C) [Plasmodium falciparum]
Cloning: expressed in Escherichia coli Tuner (DE3) cells [Plasmodium falciparum]
Purification: Ni-affinity column chromatography, and MonoQ column chromatography [Plasmodium falciparum]
Names used: KRS [Plasmodium falciparum]; Lysyl-tRNA synthetase [Plasmodium falciparum]

Chen, X.; Boonyalai, N.; Lau, C.; Thipayang, S.; Xu, Y.; Wright, M.; Miller, A.D. Multiple catalytic activities of Escherichia coli lysyl-tRNA synthetase (LysU) are dissected by site-directed mutagenesis (2013), FEBS J., 280, 102-114.
Organisms: Escherichia coli
Natural substrates and products: ATP + L-lysine + tRNALys -> AMP + diphosphate + L-lysyl-tRNALys
Substrates and products: the enzyme also converts ATP to diadenosine tri- and tetraphosphates in the presence of L-lysine/Mg2+/Zn2+
Cofactors: ATP
Metals and ions: Zn2+ (required, the wild-type enzyme has a weaker glycerol kinase-like capability in the absence of Zn2+ and is dominated by diadenosine tri- and tetraphosphate synthesis in its presence)
Variants: E246D (the mutant shows more than 50% loss in catalytic efficiency compared to the wild type enzyme); E246R (the mutant shows more than 50% loss in catalytic efficiency compared to the wild type enzyme); E264A (the mutant shows more than 90% loss in catalytic efficiency compared to the wild type enzyme); E264K (the mutant catalyses the production of glycerol-3-phosphate, powered by ATP turnover to ADP but shows little formation of diadenosine tri- and tetraphosphates under normal conditions (additional Zn2+/L-lysine/Mg2+)); E264N (the mutant catalyses the production of glycerol-3-phosphate, powered by ATP turnover to ADP but shows little formation of diadenosine tri- and tetraphosphates under normal conditions (additional Zn2+/L-lysine/Mg2+)); E264Q (the mutant catalyses the production of glycerol-3-phosphate, powered by ATP turnover to ADP but shows little formation of diadenosine tri- and tetraphosphates under normal conditions (additional Zn2+/L-lysine/Mg2+)); E273A (the mutant shows more than 90% loss in catalytic efficiency compared to the wild type enzyme); E414A (the mutant shows more than 90% loss in catalytic efficiency compared to the wild type enzyme); E421A (the mutant shows more than 50% loss in catalytic efficiency compared to the wild type enzyme); F261A (the mutant shows more than 50% loss in catalytic efficiency compared to the wild type enzyme); F274A (the mutant shows more than 90% loss in catalytic efficiency compared to the wild type enzyme); G265A (the mutant shows more than 90% loss in catalytic efficiency compared to the wild type enzyme); H270A (the mutant catalyses the production of glycerol-3-phosphate, powered by ATP turnover to ADP but shows little formation of diadenosine tri- and tetraphosphates under normal conditions (additional Zn2+/L-lysine/Mg2+)); I266A (the mutant shows more than 50% loss in catalytic efficiency compared to the wild type enzyme); N260A (inactive); N263A (inactive); N271A (inactive); P272A (the mutant shows more than 90% loss in catalytic efficiency compared to the wild type enzyme); R262A (inactive); R269A (inactive); R269E (inactive); R269K (inactive); R269Q (inactive); R480A (the mutant shows more than 50% loss in catalytic efficiency compared to the wild type enzyme); S267A (the mutant shows more than 50% loss in catalytic efficiency compared to the wild type enzyme); V268A (inactive)
Purification: ammonium sulfate precipitation, Q Sepharose column chromatography, and Sephacryl S300 gel filtration
Names used: LysU; Lysyl-tRNA synthetase

Gilreath, M.S.; Roy, H.; Bullwinkle, T.J.; Katz, A.; Navarre, W.W.; Ibba, M. Beta-lysine discrimination by lysyl-tRNA synthetase (2011), FEBS Lett., 585, 3284-3288.
Organisms: Bacillus cereus
Natural substrates and products: ATP + L-lysine + tRNALys -> AMP + diphosphate + L-lysyl-tRNALys
Cofactors: ATP
KM: 0.16 mM for L-lysine (wild type enzyme, in 100 mM HEPES (pH 7.2), 30 mM KCl, 10 mM MgCl2, at 37°C); 0.2-1 mM for L-lysine (mutant enzyme A233S, in 100 mM HEPES (pH 7.2), 30 mM KCl, 10 mM MgCl2, at 37°C); 3.9 mM for L-lysine (mutant enzyme G469A, in 100 mM HEPES (pH 7.2), 30 mM KCl, 10 mM MgCl2, at 37°C)
kcat: 8.2 s-1 for L-lysine (mutant enzyme G469A, in 100 mM HEPES (pH 7.2), 30 mM KCl, 10 mM MgCl2, at 37°C); 41.7 s-1 for L-lysine (wild type enzyme, in 100 mM HEPES (pH 7.2), 30 mM KCl, 10 mM MgCl2, at 37°C); 85 s-1 for L-lysine (mutant enzyme A233S, in 100 mM HEPES (pH 7.2), 30 mM KCl, 10 mM MgCl2, at 37°C)
kcat/KM: 2.2 mM-1 s-1 for L-lysine (mutant enzyme G469A, in 100 mM HEPES (pH 7.2), 30 mM KCl, 10 mM MgCl2, at 37°C); 260 mM-1 s-1 for L-lysine (wild type enzyme, in 100 mM HEPES (pH 7.2), 30 mM KCl, 10 mM MgCl2, at 37°C); 400 mM-1 s-1 for L-lysine (mutant enzyme A233S, in 100 mM HEPES (pH 7.2), 30 mM KCl, 10 mM MgCl2, at 37°C)
Variants: A233S (the mutant recognizes L-lysine better than wild type and shows higher catalytic efficiency); A233S/G469A (inactive, the mutation decreases stable L-lysyl-adenylate formation); G469A (very low activity, the mutation decreases stable L-lysyl-adenylate formation)
Cloning: expressed in Escherichia coli XL1-Blue cells
Purification: TALON metal affinity resin column chromatography
Names used: LysRS; Lysyl-tRNA synthetase

Dewan, V.; Wei, M.; Kleiman, L.; Musier-Forsyth, K. Dual role for motif 1 residues of human lysyl-tRNA synthetase in dimerization and packaging into HIV-1 (2012), J. Biol. Chem., 287, 41955-41962.
Organisms: Homo sapiens
Natural substrates and products: ATP + L-lysine + tRNALys -> AMP + diphosphate + L-lysyl-tRNALys
Cofactors: ATP
Variants: F244A (the mutant shows 90% aminoacylation activity compared to the wild type enzyme); F244A/I245A (the mutant shows 90% aminoacylation activity compared to the wild type enzyme); I245A (the mutant shows wild type aminoacylation activity); I246D (the mutant shows 60% aminoacylation activity compared to the wild type enzyme); I246D/R247A (the mutant shows 20% aminoacylation activity compared to the wild type enzyme); I250D (the mutant shows 40% aminoacylation activity compared to the wild type enzyme); I250D/I251D (the mutant shows 20% aminoacylation activity compared to the wild type enzyme); I251D (the mutant shows 40% aminoacylation activity compared to the wild type enzyme); I254D (the mutant shows 40% aminoacylation activity compared to the wild type enzyme); I254D/R255A (the mutant shows 30% aminoacylation activity compared to the wild type enzyme); K249A (the mutant shows 90% aminoacylation activity compared to the wild type enzyme); R247A (the mutant shows 30% aminoacylation activity compared to the wild type enzyme); R255A (the mutant shows 40% aminoacylation activity compared to the wild type enzyme); S248D (the mutant shows wild type aminoacylation activity); S248D/K249A (the mutant shows wild type aminoacylation activity)
Cloning: expressed in Escherichia coli
Names used: LysRS; Lysyl-tRNA synthetase

Ofir-Birin, Y.; Fang, P.; Bennett, S.P.; Zhang, H.M.; Wang, J.; Rachmin, I.; Shapiro, R.; Song, J.; Dagan, A.; Pozo, J.; Kim, S.; Marshall, A.G.; Schimmel, P.; Yang, X.L.; Nechushtan, H.; Razin, E.; Guo, M. Structural switch of lysyl-tRNA synthetase between translation and transcription (2013), Mol. Cell, 49, 30-42.
Organisms: Homo sapiens
Natural substrates and products: ATP + L-lysine + tRNALys -> AMP + diphosphate + L-lysyl-tRNALys
Cofactors: ATP
Post-translational modification: phosphoprotein (Ser207-phosphorylation inactivates the enzyme translationally, but activates its transcriptional function)
Variants: S270D (the mutant shows 800fold enhanced catalytic activity compared to the wild type enzyme, with enhanced diadenosine tetraphosphate synthetic activity, enhanced ATP hydrolysis and lost aminoacylation activity for tRNALys)
Crystal structure: in complex with p38/AIMP2
Cloning: expressed in Escherichia coli BL21(DE3) cells
Names used: LysRS; Lysyl-tRNA synthetase

Motzik, A.; Nechushtan, H.; Foo, S.Y.; Razin, E. Non-canonical roles of lysyl-tRNA synthetase in health and disease (2013), Trends Mol. Med., 19, 726-731.
Organisms: Homo sapiens
Natural substrates and products: ATP + L-lysine + tRNALys -> AMP + diphosphate + L-lysyl-tRNALys
Cofactors: ATP
Function: malfunction (loss of function mutations in the catalytic domain of the enzyme are found in Charcot-Marie-Tooth disease patients. Mitochondrial enzyme binds to mutant superoxide dismutase 1, forming protein aggregates that damage mitochondrial activity and lead to disease onset in amoytophic lateral sclerosis); physiological function (the enzyme plays an essential role in HIV replication, transcriptional regulation, cytokine-like signaling, and transport of proteins to the cell membrane. The enzyme can induce cancer cell migration through interaction with the 67 kDa laminin receptor. The enzyme facilitates the translocation and surface exposure of calreticulin, activating the CRT pathway which leads to death of stressed cells)
Names used: LysRS; Lysyl-tRNA synthetase

Kim, B.H.; Jung, W.Y.; Lee, H.; Kang, Y.; Jang, Y.J.; Hong, S.W.; Jeong, H.J.; Yoon, S.O. Lysyl-tRNA synthetase (KRS) expression in gastric carcinoma and tumor-associated inflammation (2014), Ann. Surg. Oncol., 21, 2020-2027 .
Organisms: Homo sapiens
Protein: KARS1 (Q15046)
Function: malfunction (aberrant expression of aminoacyl-tRNA synthetases is associated with various human cancers. Enzyme status and clinicopathological parameters reveal that the enzyme expression is correlated with a shorter overall survival. Enzyme KRS has an oncogenic role, it binds microphthalmia-associated transcription factor (MITF), which is an oncogenic transcriptional activator observed in the development of melanoma); metabolism (lysyl-tRNA synthetase (KRS) is one component of multisynthetase complex that consists of eight aminoacyl-tRNA synthetases and three nonenzymatic factors known as ARS-interacting multifunctional protein); physiological function (lysyl-tRNA synthetase (KRS) is an aminoacyl-tRNA synthetase (ARS) that is essential for protein synthesis during ligation of specific amino acids to their cognate tRNAs)
Localisation: cytoplasm
Source tissue: gastric cancer cell (high expression of KRS in tumor cells is noted in 43.3 % (198 of 457) of the cases. High expression of KRS in tumor-associated inflammatory cells including macrophages/monocytes, CD4-positive T cells, and/or neutrophils is observed in 37.2 % (170 of 457) of the cases, overview); gastric carcinoma cell (KRS protein is expressed with a fine granular pattern in the cytoplasm of the tumor cells)
Names used: KRS; Lysyl-tRNA synthetase